# Adenine deaminase (ade, b3665, UniProt P31441); also called Adenase, Adenine aminase

Organism: Escherichia coli K-12 MG1655
EC: 3.5.4.2
Location: Cytoplasmic
General function: Involved in adenine deaminase activity
Specific function: Adenine + H(2)O = hypoxanthine + NH(3)

## Pathways
Superoxide Radicals Degradation (PW002053)

## Reactions
Water + Adenine => Ammonia + Hypoxanthine (R01244; PMID 22102590)

## Metabolites
Adenine; Ammonia; Ammonium; Hydrogen ion; Hydrogen peroxide; Hypoxanthine; Oxygen; Water

## Gene Ontology
Function: adenine deaminase activity; catalytic activity; hydrolase activity; hydrolase activity, acting on carbon-nitrogen (but not peptide) bonds; hydrolase activity, acting on carbon-nitrogen (but not peptide) bonds, in cyclic amidines
Process: adenine catabolic process; cellular aromatic compound metabolic process; cellular metabolic process; metabolic process; nucleobase metabolic process; purine base catabolic process; purine base metabolic process

## References
PMID 9278503, PMID 7686882, PMID 16738553, PMID 11440125, PMID 12077137